# RAMONELL_CRAB-SHELL-CHITIN-TREATED_SEEDLING_UP

Organism: Arabidopsis thaliana
Source: PlantGSEA

Induced at Least 1.5-Fold in the Crab Shell Chitin Mixture-Treated Seedlings (Table S 2 PubmedID:15923325)

Genes (97):
A/N-InvD AAP6 AT1G10050 AT1G10650 AT1G18030 AT1G18900 AT1G25550 AT1G33090 AT1G51850 AT1G52100 AT1G53350 AT1G59124 AT1G61170 AT1G64800 AT1G66690 AT1G67310 AT1G70130 AT1G72410 AT1G77530 AT1G78070 AT2G18630 AT2G32880 AT2G36430 AT2G39420 AT2G46600
AT3G03870 AT3G15770 AT3G16040 AT3G17410 AT3G19610 AT3G26000 AT3G43880 AT3G48790 AT3G50590 AT3G57880 AT4G10970 AT4G19510 AT4G20320 AT4G20880 AT4G24290 AT4G25670 AT4G34180 AT4G35070 AT4G35985 AT5G01710 AT5G03320 AT5G04020 AT5G04390 AT5G26770 AT5G28160
AT5G47340 AT5G62620 ATRAD17 BBX27 BRL3 BT2 bZIP1 CHX17 CPK6 CPK9 CRK28 CRT3 CSLD2 CYP71B24 EOL2 ERF71 ESE1 EXO70H2 FLS2 GSTF8 GSTU25 HUB2 HWI1 IP5PII LOV1
MBF1C MGD2 MRE11 NAGS2 NUDT12 OBE1 PERK1 RBL6 RING1B RLP21 RPP13 RPP4 SAP7 SCAR4 SNC1 TPK2 UGT73D1 UGT74E2 UTR2 WRKY26 XLG3 XTH1

Collection: Literature
